Interferon-λ Activates a Differential Response in Peripheral Neurons That Is Effective against Alpha Herpesvirus Infections
Interferon-λ Activates a Differential Response in Peripheral Neurons That Is Effective against Alpha Herpesvirus Infections. Stephanie Salazar, et al. Pathogens. 2023 Sep;12(9):1142. PMC10536099, F6

Model of canonical and alternative type III IFN signaling pathways. The model depicts classical and possible alternative pathway type III IFNs may induce in neurons. Type III IFNs may induce a downstream signaling involving p-STAT1 homodimers. These homodimers may bind to IFN-γ-activated site (GAS) elements instead of ISRE, inducing a unique subset of ISGs in a STAT1 dependent manner. Additionally, type III IFNs may activate unknown alternative pathways that induce ISG expression. Adapted from Biorender.

Automatic matches of the figure's words to Homo sapiens gene names (unchecked): IFNLR1, JAK1, STAT1, IRF9, OAS1, IFIT1
